# SLC4A1
Type: protein
Organism: Homo sapiens
Identifier: P02730
Protein name: Band 3 anion transport protein

Curated causal relations that act on it:
1. SYK (Tyrosine-protein kinase SYK) up-regulates SLC4A1 by phosphorylation at Tyr21 (ENLEQEEyEDPDIPE), Tyr8 (MEELQDDyEDMMEEN).
  Evidence (PMID 10942405; Homo sapiens): Our findings suggest that, upon phosphorylation by p72syk, y8 and y21 act as docking sites for the sh2 domain of lyn, which subsequently phosphorylates band 3 at additional secondary sites.
2. LYN (Tyrosine-protein kinase Lyn) acts, with unknown effect, on SLC4A1 by phosphorylation at Tyr904 (EEEGRDEyDEVAMPV), Tyr359 (AKPDSSFyKGLDLNG).
  Evidence (PMID 10942405; in vitro): Lyn phosphorylates Y904 and Y359 of band 3. The primary phosphorylation of band 3 catalyzed by p72syk generates the SH2 binding motifs that are a prerequisite for the following recruitment of Lyn. p72syk as the most likely candidate to perform this task and indicates Y8 and Y21. Syk and Lyn phosphorylate band 3 at both cytosolic and membrane domains, Y-phosphorylation/dephosphorylation is likely involved in the regulation of several erythrocyte functions (ie, glycolysis, cell shape, cytoskeleton movements, and anion transport.
3. SYK (Tyrosine-protein kinase SYK) acts, with unknown effect, on SLC4A1 by phosphorylation at Tyr21 (ENLEQEEyEDPDIPE), Tyr8 (MEELQDDyEDMMEEN).
  Evidence (PMID 10942405; in vitro): The primary phosphorylation of band 3 catalyzed by p72syk generates the SH2 binding motifs that are a prerequisite for the following recruitment of Lyn. p72syk as the most likely candidate to perform this task and indicates Y8 and Y21. Syk and Lyn phosphorylate band 3 at both cytosolic and membrane domains, Y-phosphorylation/dephosphorylation is likely involved in the regulation of several erythrocyte functions (ie, glycolysis, cell shape, cytoskeleton